methyltransferase
KEGG ortholog K09142
Symbol: SPOUT1
EC: 2.1.1.-

Diseases:
- Neurodevelopmental disorder with structural brain abnormalities (H02470)

Functional classification:
- KEGG Orthology (KO) > Brite Hierarchies > Protein families: genetic information processing > Chromosome and associated proteins
- Chromosome and associated proteins > Eukaryotic type > Centrosome formation proteins > Other centrosome associated proteins

Genes in model organisms:
- Homo sapiens (human): SPOUT1
- Mus musculus (house mouse): Spout1
- Drosophila melanogaster (fruit fly): CG12128
- Caenorhabditis elegans (nematode): spot-1
- Saccharomyces cerevisiae (budding yeast): UPA1, UPA2
- Arabidopsis thaliana (thale cress): AT5G19300
- Rattus norvegicus (rat): Spout1
- Danio rerio (zebrafish): spout1
- Schizosaccharomyces pombe (fission yeast): SPOM_SPBC8D2.16C
- Oryza sativa japonica (Japanese rice): 107280558, 4335294

Cross-references:
- COG: COG2106

References:
- Treiber T et al. A Compendium of RNA-Binding Proteins that Regulate MicroRNA Biogenesis. Mol Cell 66:270-284.e13 (2017) doi:10.1016/j.molcel.2017.03.014
